Pathway: 5-methoxycarbonylmethyl-2-thiouridine-tRNA biosynthesis
Organism: Rattus norvegicus (Rat)

Class: tRNA modification

Member: Cytoplasmic tRNA 2-thiolation protein 1, gene Ctu1, UniProt B1WBV0, EC 2.7.7.-
  Location: Cytoplasm
  Function: Plays a central role in 2-thiolation of mcm(5)S(2)U at tRNA wobble positions of tRNA(Lys), tRNA(Glu) and tRNA(Gln). Directly binds tRNAs and probably acts by catalyzing adenylation of tRNAs, an intermediate required for 2-thiolation. It is unclear whether it acts as a sulfurtransferase that transfers sulfur from thiocarboxylated URM1 onto the uridine of tRNAs at wobble position.
  Evidence for the pathway: by sequence model
Member: Cytoplasmic tRNA 2-thiolation protein 2, gene Ctu2, UniProt Q3B7U4
  Location: Cytoplasm
  Function: Plays a central role in 2-thiolation of mcm(5)S(2)U at tRNA wobble positions of tRNA(Lys), tRNA(Glu) and tRNA(Gln). May act by forming a heterodimer with CTU1/ATPBD3 that ligates sulfur from thiocarboxylated URM1 onto the uridine of tRNAs at wobble position.
  Evidence for the pathway: by sequence model
Member: Elongator complex protein 1, gene Elp1, UniProt Q8VHU4
  Location: Cytoplasm. Nucleus
  Function: Component of the elongator complex which is required for multiple tRNA modifications, including mcm5U (5-methoxycarbonylmethyl uridine), mcm5s2U (5-methoxycarbonylmethyl-2-thiouridine), and ncm5U (5-carbamoylmethyl uridine) (By similarity). The elongator complex catalyzes formation of carboxymethyluridine in the wobble base at position 34 in tRNAs (By similarity). Regulates the migration and branching of projection neurons in the developing cerebral cortex, through a process depending on alpha-tubulin acetylation (By similarity). ELP1 binds to tRNA, mediating interaction of the elongator complex with tRNA (By similarity). May act as a scaffold protein that assembles active IKK-MAP3K14 complexes (IKKA, IKKB and MAP3K14/NIK) (By similarity).
  Evidence for the pathway: by similarity
Member: Elongator complex protein 2, gene Elp2, UniProt Q496Z0
  Location: Cytoplasm. Nucleus
  Function: Component of the elongator complex which is required for multiple tRNA modifications, including mcm5U (5-methoxycarbonylmethyl uridine), mcm5s2U (5-methoxycarbonylmethyl-2-thiouridine), and ncm5U (5-carbamoylmethyl uridine). The elongator complex catalyzes the formation of carboxymethyluridine in the wobble base at position 34 in tRNAs.
  Evidence for the pathway: by similarity
Member: Elongator complex protein 5, gene Elp5, UniProt Q6IUP3
  Location: Nucleus. Cytoplasm
  Function: Component of the elongator complex which is required for multiple tRNA modifications, including mcm5U (5-methoxycarbonylmethyl uridine), mcm5s2U (5-methoxycarbonylmethyl-2-thiouridine), and ncm5U (5-carbamoylmethyl uridine) (By similarity). The elongator complex catalyzes the formation of carboxymethyluridine in the wobble base at position 34 in tRNAs (By similarity). Involved in cell migration (By similarity).
  Evidence for the pathway: by similarity
Member: Elongator complex protein 6, gene Elp6, UniProt B2RYG8
  Location: Cytoplasm. Nucleus
  Function: Component of the elongator complex which is required for multiple tRNA modifications, including mcm5U (5-methoxycarbonylmethyl uridine), mcm5s2U (5-methoxycarbonylmethyl-2-thiouridine), and ncm5U (5-carbamoylmethyl uridine) (By similarity). The elongator complex catalyzes formation of carboxymethyluridine in the wobble base at position 34 in tRNAs (By similarity). Involved in cell migration (By similarity).
  Evidence for the pathway: by similarity
